One subsystem of OptFlux repository model iVS941, a genome-scale metabolic model of Methanosarcina acetivorans C2A: 6 reactions and 9 genes.
The model file names no subsystems; reactions are grouped by the subsystem or pathway that their identifiers have in BiGG, VMH, KEGG or MetaCyc, so a group may be only a fragment of its pathway.

1. homoserine O trans acetylase, EC 2.3.1.31
   Acetyl CoA + L Homoserine ⇌ O Acetyl L homoserine + CoA  (cytosol)
   Genes: metX

2. O acetylhomoserine thiol lyase, EC 2.5.1.49
   O Acetyl L homoserine + Hydrogen sulfide → Acetate + H + L Homocysteine  (cytosol)
   Genes: MA_RS13170 or MA_RS14210

3. methionine synthase, EC 2.1.1.13
   5 Methyltetrahydrofolate + L Homocysteine → H + L Methionine + 5 6 7 8 Tetrahydrofolate  (cytosol)
   Genes: MA_RS00270 or MA_RS00275 or MA_RS18535

4. methionine adenosyltransferase, EC 2.5.1.6
   ATP + H2O + L Methionine → S Adenosyl L methionine + Phosphate + Diphosphate  (cytosol)
   Genes: MA_RS01165 or MA_RS05000

5. diphthine synthase, EC 2.1.1.98
   S Adenosyl L methionine + 2 3 Carboxy 3 aminopropyl L histidine → S Adenosyl L homocysteine + 2 [3 Carboxy 3 methylammonio propyl] L histidine + H  (cytosol)
   Genes: dph5

6. methionine g lyase, EC 4.4.1.11
   H2O + L Methionine → 2 Oxobutanoate + Methanethiol + Ammonium  (cytosol)
   Genes: MA_RS13170 or MA_RS14210

Subsystem: Methionine Metabolism